CNGA2+CNGB1
Organism: Homo sapiens

Ligands in cell-cell communication lists:
- CNGA2 (Cyclic nucleotide-gated channel alpha-2): listed by Cellinker (via LIANA)
- CNGB1 (Cyclic nucleotide-gated channel beta-1): listed by Cellinker (via LIANA)